Pathway: lipoprotein biosynthesis (signal peptide cleavage)
Organism: Staphylococcus aureus (strain Mu50 / ATCC 700699)

Class: Protein modification

Member: Lipoprotein signal peptidase, gene lspA (SAV1196), UniProt P65266, EC 3.4.23.36
  Release of signal peptides from bacterial membrane prolipoproteins. Hydrolyzes -Xaa-Yaa-Zaa-|-(S,diacylglyceryl)Cys-, in which Xaa is hydrophobic (preferably Leu), and Yaa (Ala or Ser) and Zaa (Gly or Ala) have small, neutral side chains.
  Location: Cell membrane; Multi-pass membrane protein
  Function: This protein specifically catalyzes the removal of signal peptides from prolipoproteins.
  Evidence for the pathway: by sequence model
